Pseudaminic acid (cpd21315) in ModelSEED biochemistry

formula C13H21N2O8, charge -1, mass 334.0; SMILES CC(=O)N[C@H]([C@@H]1O[C@](O)(C(=O)[O-])C[C@H](O)[C@@H]1NC(C)=O)[C@H](C)O; InChIKey ZJOSXOOPEBJBMC-LJRWBPDUSA-M

Synonyms: 5,7-Bis(acetylamino)-3,5,7,9-tetradeoxy-L-glycero-alpha-L-manno-2-nonulopyranosonic acid; 5,7-bis(acetamido)-3,5,7,9-tetradeoxy-L-glycero-alpha-L-manno-2-nonulopyranosonic acid; 5,7-bis(acetylamino)-3,5,7,9-tetradeoxy-L-glycero-alpha-L-manno-2-nonulopyranosonic acid; 5,7-bis(acetylamino)-3,5,7,9-tetradeoxy-L-glycero-alpha-L-manno-non-2-ulopyranosonate; 5,7-diacetamido-3,5,7,9-tetradeoxy-L-glycero-alpha-L-manno-non-2-ulopyranosonate; 5,7-diacetamido-3,5,7,9-tetradeoxy-L-glycero-alpha-L-manno-nonulosonate; 5,7-diacetamido-3,5,7,9-tetradeoxy-L-glycero-alpha-L-manno-nonulosonic acid; Pse5Ac7Ac

KEGG C20082; MetaCyc CPD-10754; ChEBI 63282

Formed in:
- H2O + Phosphoenolpyruvate + 2,4-Bis(acetamido)-2,4,6-trideoxy-beta-L-altropyranose => Phosphate + Pseudaminic acid (rxn16682, EC 2.5.1.97)
- H2O + Phosphoenolpyruvate + 2,4-bis(acetylamino)-2,4,6-trideoxy-beta-L-altropyranose => Phosphate + Pseudaminic acid (rxn20799, EC 2.5.1.97)
Consumed in:
- CTP + Pseudaminic acid => PPi + CMP-pseudaminic acid (rxn16684, EC 2.7.7.81)